# ABCG;Active_transporters
Organism: Homo sapiens
Source: Almen2009, classes

Members (4):
1. ABCG2, ABCG4, ABCG5, ABCG8